fgf8a (ZFIN:ZDB-GENE-990415-72)
GO-CAM causal activity model. Organism: Danio rerio.

Annotated activities:
- fgf8a acts causally upstream of or within negative regulation of endodermal cell fate specification [genetic interaction: PMID 16672336]
- fgf8a acts causally upstream of or within cerebellum formation [mutant phenotype: PMID 12591239]
- fgf8a acts causally upstream of or within midbrain development [genetic interaction: PMID 23789101]
- fgf8a acts causally upstream of or within anterior/posterior pattern specification [genetic interaction: PMID 12917294]
- fgf8a acts causally upstream of or within notochord development [genetic interaction: PMID 14651930]
- fgf8a acts causally upstream of or within taste bud formation [mutant phenotype: PMID 21791527]
- fgf8a acts causally upstream of or within ventricular cardiac muscle cell differentiation [mutant phenotype: PMID 19395641]
- fgf8a acts causally upstream of or within rhombomere 6 development [genetic interaction: PMID 12835397]
- fgf8a acts causally upstream of or within dorsal/ventral pattern formation [genetic interaction: PMID 15151985]
- fgf8a acts causally upstream of or within endoderm development [direct assay: PMID 17026981]
- fgf8a acts causally upstream of or within embryonic retina morphogenesis in camera-type eye [genetic interaction: PMID 19823566]
- fgf8a acts causally upstream of or within mesoderm development [genetic interaction: PMID 14711879]
- fgf8a acts causally upstream of or within embryonic neurocranium morphogenesis [genetic interaction: PMID 27060628]
- fgf8a acts causally upstream of or within cell fate specification [genetic interaction: PMID 12917294]
- fgf8a acts causally upstream of or within Kupffer's vesicle development [mutant phenotype: PMID 19164561]
- fgf8a acts causally upstream of or within cartilage development [mutant phenotype: PMID 16754885]
- fgf8a acts causally upstream of or within pharyngeal system development [genetic interaction: PMID 25142463]
- fgf8a acts causally upstream of or within otic placode formation [genetic interaction: PMID 12642489]
- fgf8a acts causally upstream of or within positive regulation of Wnt signaling pathway [genetic interaction: PMID 14757644]
- fgf8a acts causally upstream of or within oligodendrocyte differentiation [genetic interaction: PMID 16256099]
- fgf8a acts causally upstream of or within neuron fate specification [genetic interaction: PMID 16256099]
- fgf8a acts causally upstream of or within heart morphogenesis [mutant phenotype: PMID 18639539]
- fgf8a acts causally upstream of or within determination of dorsal identity [direct assay: PMID 16961592]
- fgf8a acts causally upstream of or within brain development [mutant phenotype: PMID 12843251]
- fgf8a acts causally upstream of or within animal organ morphogenesis [mutant phenotype: PMID 15932752]
- fgf8a acts causally upstream of or within locus ceruleus development [genetic interaction: PMID 17215310]
- fgf8a acts causally upstream of or within regulation of bone remodeling [expression pattern: PMID 17448458]
- fgf8a acts causally upstream of or within skeletal system morphogenesis [mutant phenotype: PMID 17448458]
- fgf8a acts causally upstream of or within embryonic heart tube development [genetic interaction: PMID 16672336]
- fgf8a acts causally upstream of or within otic vesicle development [genetic interaction: PMID 24677486]
- fgf8a acts causally upstream of or within somitogenesis [genetic interaction: PMID 14651930]
- fgf8a acts causally upstream of or within embryonic camera-type eye development [mutant phenotype: PMID 16236770]
- fgf8a acts causally upstream of or within thyroid gland development [mutant phenotype: PMID 17611226]
- fgf8a acts causally upstream of or within striated muscle cell differentiation [mutant phenotype: PMID 16120642]
- fgf8a acts causally upstream of or within somite development [mutant phenotype: PMID 9609821]
- fgf8a acts causally upstream of or within peripheral nervous system development [genetic interaction: PMID 17215310]
- fgf8a acts causally upstream of or within cardioblast differentiation [mutant phenotype: PMID 10603341]
- fgf8a acts causally upstream of or within determination of left/right symmetry [mutant phenotype: PMID 15932752]
- fgf8a acts causally upstream of or within positive regulation of cell migration [genetic interaction: PMID 15509770]
- fgf8a acts causally upstream of or within rhombomere 5 development [genetic interaction: PMID 12835397]
- fgf8a acts causally upstream of or within ectodermal placode formation [mutant phenotype: PMID 20885782]
- fgf8a acts causally upstream of or within otic vesicle formation [genetic interaction: PMID 15188428]
- fgf8a acts causally upstream of or within cerebellum development [mutant phenotype: PMID 22223680]
- fgf8a acts causally upstream of or within hindbrain development [genetic interaction: PMID 16611693]
- fgf8a acts causally upstream of or within not atrial cardiac muscle cell differentiation [mutant phenotype: PMID 19395641]
- fgf8a acts causally upstream of or within embryonic pattern specification [genetic interaction: PMID 16873584]
- fgf8a acts causally upstream of or within midbrain-hindbrain boundary development [mutant phenotype: PMID 9007239]
- fgf8a acts causally upstream of or within midbrain-hindbrain boundary morphogenesis [genetic interaction: PMID 22223680]
- fgf8a acts causally upstream of or within neuron differentiation [mutant phenotype: PMID 12843251]
- fgf8a acts causally upstream of or within inner ear development [mutant phenotype: PMID 9007239]
- fgf8a acts causally upstream of or within paraxial mesoderm development [genetic interaction: PMID 14651930]
- fgf8a acts causally upstream of or within closure of optic fissure [genetic interaction: PMID 29625437]
- fgf8a acts causally upstream of or within cardiac ventricle morphogenesis [mutant phenotype: PMID 10603341]
- fgf8a acts causally upstream of or within retina development in camera-type eye [genetic interaction: PMID 15809038]
- fgf8a acts causally upstream of or within cilium assembly [genetic interaction: PMID 23946439]
Other statements:
- fgf8a (located in extracellular region) [direct assay: PMID 15498491]
- fgf8a (located in lysosome) [direct assay: PMID 15498491]